Cortisol 21-acetate
KEGG compound C02821
Also called: Hydrocortisone acetate; Cortell

Properties
  Formula: C23H32O6
  Exact mass: 404.2199
  Mol weight: 404.50

Reactions
  Acetyl-CoA + Cortisol <=> CoA + Cortisol 21-acetate (R02837, EC 2.3.1.27)

Classification
  Lipids > ST  Sterol lipids > ST02 Steroids > ST0203 C21 steroids (gluco/mineralocorticoids, progestogins) and derivatives

Comment
  Same as: D00165

Cross-references
  CAS: 50-03-3
  PubChem: 5769
  LIPIDMAPS: LMST02030093
  NIKKAJI: J4.096G
